Xylitol
organism not stated, Comparative Toxicogenomics Database, MeSH D014993

Effects on cell and tissue processes:
- [Glucagon results in increased gluconeogenesis] inhibits the reaction [Xylitol results in increased degradation of Adenine Nucleotides] (PMID 8931639)
